Reaction: NADH:ferricytochrome-b5 oxidoreductase
KEGG reaction R00100

Equation:
NADH + 2 Ferricytochrome b5 <=> NAD+ + 2 Ferrocytochrome b5 + H+

Compounds:
  NAD+ (C00003, C21H28N7O14P2)
  NADH (C00004, C21H29N7O14P2)
  H+ (C00080, H)
  Ferricytochrome b5 (C00996)
  Ferrocytochrome b5 (C00999)

Substrate-product pairs:
  NAD+ / NADH (RC00001)

Pathways:
  Biosynthesis of various nucleotide sugars (map00541)

Enzymes:
  cytochrome-b5 reductase (EC 1.6.2.2)

Orthologs:
  cytochrome-b5 reductase (CYB5R, K00326): human RIPPLY2-CYB5R4, CYB5R3, CYB5R4, CYB5R2, CYB5R1, CYB5R5; budding yeast CBR1, MCR1, AIM33, PGA3; Arabidopsis CBR, AT5G20080

Cross-references:
  RHEA: 46683
